Pathway: phosphatidylcholine biosynthesis
Organism: Arabidopsis thaliana (Mouse-ear cress)

Class: Phospholipid metabolism

Member: Phosphatidyl-N-methylethanolamine N-methyltransferase, gene PLMT (At1g80860), UniProt Q9SAH5, EC 2.1.1.71
  a 1,2-diacyl-sn-glycero-3-phospho-N-methylethanolamine + S-adenosyl-L-methionine = a 1,2-diacyl-sn-glycero-3-phospho-N,N-dimethylethanolamine + S-adenosyl-L-homocysteine + H(+) [RHEA:32735]
  a 1,2-diacyl-sn-glycero-3-phospho-N,N-dimethylethanolamine + S-adenosyl-L-methionine = a 1,2-diacyl-sn-glycero-3-phosphocholine + S-adenosyl-L-homocysteine + H(+) [RHEA:32739]
  Location: Endoplasmic reticulum membrane; Multi-pass membrane protein
  Evidence for the pathway: by sequence model

Sub-pathway: phosphocholine from choline
Step 1 of 1: Probable choline kinase 2, gene At1g74320, UniProt Q8L518, EC 2.7.1.32
  choline + ATP = phosphocholine + ADP + H(+) [RHEA:12837]
  Function: Involved in phospholipid biosynthesis. Catalyzes the first step in phosphatidylcholine biosynthesis (By similarity).
Step 1 of 1: Probable choline kinase 3, gene At4g09760, UniProt Q9SZ92, EC 2.7.1.32
  choline + ATP = phosphocholine + ADP + H(+) [RHEA:12837]
  Function: Involved in phospholipid biosynthesis. Catalyzes the first step in phosphatidylcholine biosynthesis (By similarity).
Step 1 of 1: Probable choline kinase 1, gene CK1 (At1g71697), UniProt Q9M9H6, EC 2.7.1.32
  choline + ATP = phosphocholine + ADP + H(+) [RHEA:12837]
  Function: Involved in phospholipid biosynthesis. Catalyzes the first step in phosphatidylcholine biosynthesis (By similarity).

Sub-pathway: phosphocholine from phosphoethanolamine
Step 1 of 1: Phosphoethanolamine N-methyltransferase 1, gene NMT1 (At3g18000), UniProt Q9FR44, EC 2.1.1.103
  phosphoethanolamine + S-adenosyl-L-methionine => N-methylethanolamine phosphate + S-adenosyl-L-homocysteine + H(+) [RHEA:20365] PMID:11115895
  N-methylethanolamine phosphate + S-adenosyl-L-methionine => N,N-dimethylethanolamine phosphate + S-adenosyl-L-homocysteine + H(+) [RHEA:25321] PMID:11115895
  N,N-dimethylethanolamine phosphate + S-adenosyl-L-methionine => phosphocholine + S-adenosyl-L-homocysteine + H(+) [RHEA:25325] PMID:11115895
  Location: Cytoplasm
  Evidence for the pathway: curator inference
Step 1 of 1: Phosphoethanolamine N-methyltransferase 2, gene NMT2 (At1g48600), UniProt Q944H0, EC 2.1.1.103
  phosphoethanolamine + S-adenosyl-L-methionine => N-methylethanolamine phosphate + S-adenosyl-L-homocysteine + H(+) [RHEA:20365] PMID:30381317
  N-methylethanolamine phosphate + S-adenosyl-L-methionine => N,N-dimethylethanolamine phosphate + S-adenosyl-L-homocysteine + H(+) [RHEA:25321] PMID:20650897
  N,N-dimethylethanolamine phosphate + S-adenosyl-L-methionine => phosphocholine + S-adenosyl-L-homocysteine + H(+) [RHEA:25325] PMID:20650897
  Location: Cytoplasm
  Evidence for the pathway: curator inference
Step 1 of 1: Phosphoethanolamine N-methyltransferase 3, gene NMT3 (At1g73600), UniProt Q9C6B9, EC 2.1.1.103
  phosphoethanolamine + S-adenosyl-L-methionine => N-methylethanolamine phosphate + S-adenosyl-L-homocysteine + H(+) [RHEA:20365] PMID:29777000
  N-methylethanolamine phosphate + S-adenosyl-L-methionine => N,N-dimethylethanolamine phosphate + S-adenosyl-L-homocysteine + H(+) [RHEA:25321] PMID:29777000
  N,N-dimethylethanolamine phosphate + S-adenosyl-L-methionine => phosphocholine + S-adenosyl-L-homocysteine + H(+) [RHEA:25325] PMID:29777000
  Location: Cytoplasm
  Function: Involved in phosphocholine biosynthesis (PubMed:29777000). Catalyzes the N-methylation of phosphoethanolamine, phosphomonomethylethanolamine and phosphodimethylethanolamine, the three methylation steps required to convert phosphoethanolamine to phosphocholine (PC) (PubMed:29777000). In association with NMT1, regulates PC homeostasis, phase transition at the shoot apex, coordinated organ development, and fertility (PubMed:29777000). In association with NMT1, involved in phosphatidylcholine biosynthesis and vascular development (PubMed:30218542).
  Evidence for the pathway: curator inference

Sub-pathway: phosphatidylcholine from phosphocholine
Step 1 of 2: Choline-phosphate cytidylyltransferase 1, gene CCT1 (At2g32260), UniProt Q9ZV56, EC 2.7.7.15
  phosphocholine + CTP + H(+) => CDP-choline + diphosphate [RHEA:18997] PMID:19667100
  Function: Plays an important role in the biosynthesis of the phospholipid phosphatidylcholine. Catalyzes the formation of CDP-choline.
  Evidence for the pathway: curator inference
Step 1 of 2: Choline-phosphate cytidylyltransferase 2, gene CCT2 (At4g15130), UniProt F4JJE0, EC 2.7.7.15
  phosphocholine + CTP + H(+) => CDP-choline + diphosphate [RHEA:18997] PMID:12461134
  Evidence for the pathway: curator inference
Step 2 of 2: Choline/ethanolaminephosphotransferase 1, gene AAPT1 (At1g13560), UniProt O82567, EC 2.7.8.1, 2.7.8.2
  CDP-ethanolamine + a 1,2-diacyl-sn-glycerol = a 1,2-diacyl-sn-glycero-3-phosphoethanolamine + CMP + H(+) [RHEA:32943]
  CDP-choline + a 1,2-diacyl-sn-glycerol = a 1,2-diacyl-sn-glycero-3-phosphocholine + CMP + H(+) [RHEA:32939]
  Cofactors: Mg(2+), Mn(2+)
  Location: Membrane; Multi-pass membrane protein
Step 2 of 2: Choline/ethanolaminephosphotransferase 2, gene AAPT2 (At3g25585), UniProt O82568, EC 2.7.8.1, 2.7.8.2
  CDP-ethanolamine + a 1,2-diacyl-sn-glycerol = a 1,2-diacyl-sn-glycero-3-phosphoethanolamine + CMP + H(+) [RHEA:32943]
  CDP-choline + a 1,2-diacyl-sn-glycerol = a 1,2-diacyl-sn-glycero-3-phosphocholine + CMP + H(+) [RHEA:32939]
  Cofactors: Mg(2+), Mn(2+)
  Location: Membrane; Multi-pass membrane protein
  Function: Catalyzes both phosphatidylcholine and phosphatidylethanolamine biosynthesis from CDP-choline and CDP-ethanolamine, respectively. Has a higher cholinephosphotransferase activity than ethanolaminephosphotransferase activity.
